MNXR171647: reaction in the MetaNetX namespace

Reaction: H(+) (MNXM1) + ADP (MNXM40333) + N-(3-O-phospho-D-ribulosyl)-cadaverine (MNXM747751) = ATP (MNXM3) + N-(D-ribulosyl)-cadaverine (MNXM747749)
Mass and charge balanced.

The same reaction in each source database:
- Rhea 61404: N-(D-ribulosyl)-cadaverine + ATP = N-(3-O-phospho-D-ribulosyl)-cadaverine + ADP + H(+)
